Malonyl-CoA biosynthesis in Burkholderia pseudomallei (strain K96243)

Class: Lipid metabolism

Sub-pathway: malonyl-CoA from acetyl-CoA
Step 1 of 1: Acetyl-coenzyme A carboxylase carboxyl transferase subunit alpha, gene accA (BPSL2241), UniProt Q63ST0, EC 2.1.3.15
  N(6)-carboxybiotinyl-L-lysyl-[protein] + acetyl-CoA = N(6)-biotinyl-L-lysyl-[protein] + malonyl-CoA [RHEA:54728]
  Location: Cytoplasm
  Evidence for the pathway: by sequence model
